# Arginine--tRNA ligase (Probable arginine--tRNA ligase, mitochondrial, RARS2, UniProt Q5T160)

Organism: Homo sapiens
EC: 6.1.1.19

## Reactions catalysed
Adenosine triphosphate + L-Arginine + tRNA(Arg) => Adenosine monophosphate + Pyrophosphate + L-Arginyl-tRNA(Arg)